Organism: Homo sapiens
Source: UniProt family, family

Members (8):
AWAT1, AWAT2, DGAT2, DGAT2L6, MOGAT1, MOGAT2, MOGAT3, TMEM68

Category: Diacylglycerol acyltransferase